3-(4-hydroxyphenyl)-3-keto-propanoyl-CoA (cpd23288) in ModelSEED biochemistry

formula C30H38N7O19P3S, charge -4, mass 929.0; SMILES CC(C)(COP(=O)([O-])OP(=O)([O-])OCC1OC(n2cnc3c(N)ncnc32)C(O)C1OP(=O)([O-])[O-])C(O)C(=O)NCCC(=O)NCCSC(=O)CC(=O)c1ccc(O)cc1; InChIKey OVQOJJJXNYHOPR-UHFFFAOYSA-J

Synonyms: 3-(4-hydroxyphenyl)-3-keto-propionyl-CoA; 3-(4-hydroxyphenyl)-3-oxo-propanoyl-CoA; 3-(4-hydroxyphenyl)-3-oxo-propionyl-CoA

MetaCyc CPD-12200

Formed in:
- NAD + 3-(4-hydroxyphenyl)-3-hydroxy-propanoyl-CoA <=> NADH + H+ + 3-(4-hydroxyphenyl)-3-keto-propanoyl-CoA (rxn21572, EC 1.1.1.35)
Consumed in:
- CoA + 3-(4-hydroxyphenyl)-3-keto-propanoyl-CoA <=> Acetyl-CoA + 4-Hydroxybenzoyl-CoA (rxn21573, EC 2.3.1.16)